Regulator: long-chain fatty acid anion
Type: small molecule
Organism: Homo sapiens
Identifier: CHEBI:57560

Targets:
- long-chain fatty acid anion (small molecule) up-regulates the quantity of long-chain fatty acyl-CoA(4-) (small molecule) as its precursor. PMID 24269233